MNXR170878: reaction in the MetaNetX namespace

Reaction: L-cysteinyl-[protein] + glyoxal = S-(1-hydroxy-2-oxoethyl)-L-cysteinyl-[protein]
Not balanced or not checked.
Compounds:
- L-cysteinyl-[protein] (MNXM1089926; rheaG:10131)
- glyoxal (MNXM11726; chebi:34779), C2H2O2, charge 0, SMILES O=CC=O
- S-(1-hydroxy-2-oxoethyl)-L-cysteinyl-[protein] (MNXM1090980; rheaG:14846)

The same reaction in each source database:
- Rhea 57208: glyoxal + L-cysteinyl-[protein] = S-(1-hydroxy-2-oxoethyl)-L-cysteinyl-[protein]
